Organism: Homo sapiens
Source: miRTarBase
Content: experimentally tested microRNA to target interactions; genes are those of the organism named

Weak evidence from CLASH, PMID 23622248 (1):
- C2orf69 (chromosome 2 open reading frame 69)

Weak evidence from HITS-CLIP, PMID 23313552 (1):
- FAM20B (FAM20B glycosaminoglycan xylosylkinase)

Weak evidence from HITS-CLIP, PMID 23824327 (4):
- TLCD3A (TLC domain containing 3A)
- TMEM233 (transmembrane protein 233)
- GRIPAP1 (GRIP1 associated protein 1)
- RORA (RAR related orphan receptor A)

Weak evidence from PAR-CLIP, HITS-CLIP, PMID 21572407 (1):
- OIP5 (Opa interacting protein 5)

Weak evidence from PAR-CLIP, PMID 20371350 (2):
PABPC1 ZNF557

Weak evidence from PAR-CLIP, PMID 21572407 (6):
WIPF2 YOD1 ZNF264 ABHD2 LMNB1 SLC25A46

Weak evidence from PAR-CLIP, PMID 22012620 (2):
- DIPK1C (divergent protein kinase domain 1C)
- KLF3 (KLF transcription factor 3)

Weak evidence from PAR-CLIP, PMID 22291592 (1):
- IPO7 (importin 7)

Weak evidence from PAR-CLIP, PMID 23446348 (2):
- SYTL3 (synaptotagmin like 3)
- WBP2 (WW domain binding protein 2)

Weak evidence from PAR-CLIP, PMID 23592263 (2):
- CILK1 (ciliogenesis associated kinase 1)
- ZC3HAV1L (ZC3HAV1 like)

Weak evidence from PAR-CLIP, PMID 26701625 (1):
- COX6C (cytochrome c oxidase subunit 6C)

microRNA: hsa-miR-449c-3p
